2,3,4,7,9-pentahydroxy-6-methyl-1H-phenalen-1-one + dimethylallyl diphosphate = 2,4,7,9-tetrahydroxy-6-methyl-8-(2-methylbut-3-en-2-yl)-1-oxo-1H-phenalen-3-ol + diphosphate
Rhea reaction RHEA:62656

Left side:
- 2,3,4,7,9-pentahydroxy-6-methyl-1H-phenalen-1-one [2,3,4,7,9-pentahydroxy-6-methyl-1H-phenalen-1-one(1−)]: CHEBI:142788; formula C14H9O6, charge -1; SMILES Cc1cc(O)c2c3c(c(O)cc(O)c13)C(=O)C(O)=C2[O-]
- dimethylallyl diphosphate [prenyl diphosphate(3−)]: CHEBI:57623; formula C5H9O7P2, charge -3; SMILES CC(C)=CCOP(=O)([O-])OP(=O)([O-])[O-]
Right side:
- 2,4,7,9-tetrahydroxy-6-methyl-8-(2-methylbut-3-en-2-yl)-1-oxo-1H-phenalen-3-ol [2,4,7,9-tetrahydroxy-6-methyl-8-(2-methylbut-3-en-2-yl)-1-oxo-1H-phenalen-3-olate]: CHEBI:145870; formula C19H17O6, charge -1; SMILES C=CC(C)(C)c1c(O)c2c3c(c(O)cc(C)c3c1O)C([O-])=C(O)C2=O
- diphosphate [diphosphate(3−)]: CHEBI:33019; formula HO7P2, charge -3; SMILES O=P([O-])([O-])OP(=O)([O-])O
Reaction SMILES (left to right): CC1=C2C(O)=CC(O)=C3C(=O)/C(O)=C(/[O-])C(=C23)C(O)=C1.CC(C)=CCOP(=O)([O-])OP(=O)([O-])[O-]>>C=CC(C)(C)C1=C(O)/C2=C(C)/C=C(/O)C3=C2C(=C1O)C(=O)C(O)=C3[O-].O=P([O-])([O-])OP(=O)([O-])O
Status: approved, chemically balanced.

Enzymes curated in Swiss-Prot (1 proteins, 1 organisms):
- Penicillium herquei: phnF, Prenyltransferase phnF (A0A142C7A4; physiological direction left-to-right; experimental; PMID:28240554)

Literature: PMID:28240554
